KEAP1 (Homo sapiens): relations recorded in Comparative Toxicogenomics Database
Gene-to-gene relations here were derived automatically, often by joining two papers through a shared chemical. They need not mean that one gene acts on the other.

KEAP1 catalyses a step that follows the step catalysed by ABCB1 [PMID 15861398, 25841332]; ABCG2 [PMID 12869632, 19232821, 25841332]; AKR1B1 [PMID 25841332, 37257577]; SLC22A4 [PMID 25841332, 37453608]; SLC22A5 [PMID 25841332, 37453608]; SLC29A4 [PMID 25841332, 37453608]; SLC9A1 [PMID 25841332].
KEAP1 changes the state of ABCC1 [PMID 15579473, 21972102]; AKR1B1 [PMID 11306073, 21972102]; ALB [PMID 21972102, 23791970]; AS3MT [PMID 21972102, 22955273, 25349987]; ATF4 [PMID 21972102, 24515801]; BID [PMID 16219905, 21972102]; CASP3 [PMID 12140745, 18594523, 21972102, 24036456]; CASP7 [PMID 21972102, 24515801]; CASP8 [PMID 21972102, 24515801]; CCL2 [PMID 10919993, 21972102]; CCL5 [PMID 10919993, 21972102]; CXCL8 [PMID 10919993, 20457211, 21972102]; CYP3A4 [PMID 18206979, 21972102]; GAPDH [PMID 21827172, 21972102]; GSTA1 [PMID 12147362, 21972102]; GSTA3 [PMID 15454730, 15595823, 21972102]; GSTM1 [PMID 21972102, 22085405]; GSTZ1 [PMID 9396740, 11327815, 12852784, 15173170, 21972102]; HRAS [PMID 9345283, 21972102]; IFNG [PMID 17079650, 18214930, 21972102]; IL10 [PMID 18214930, 21972102]; IL13 [PMID 17079650, 18214930, 21972102]; IL4 [PMID 18214930, 21972102]; IL6 [PMID 17079650, 21972102]; MMP2 [PMID 15147517, 21972102].
KEAP1 changes the state of MMP9 [PMID 15147517, 17015178, 21972102]; NFE2L2 [PMID 15282312, 15367669, 32284348]; NFKB1 [PMID 17640567, 21972102]; PARP1 [PMID 14660655, 16112521, 21972102, 24036456, 24515801, 26887594]; PTK2 [PMID 12140745, 14660655, 17640567, 18594523, 21300145, 21972102]; RELA [PMID 17640567, 21972102]; SIRT1 [PMID 21972102]; SOD1 [PMID 21972102, 31162603]; TNF [PMID 17079650, 21972102]; TP53 [PMID 12807757, 21972102].
KEAP1 controls expression of CCND1 [PMID 22684020]; CDKN1A [PMID 27982581]; GCLC [PMID 11909699, 22476201, 29966676]; GCLM [PMID 22476201, 29966676]; HMOX1 [PMID 22476201, 29966676]; IL6 [PMID 23906629]; NFE2L1 [PMID 22476201]; NFE2L2 [PMID 22476201, 23589329]; NQO1 [PMID 22476201, 23906629, 29966676, 30715550]; PPARG [PMID 22684020]; SOX9; SRXN1 [PMID 22476201]; TXN [PMID 19123792].
KEAP1 controls production of glutathione [PMID 21972102].
KEAP1 has its expression controlled by BMP4 [PMID 34480604]; CAV1; EGF [PMID 34480604]; FGF1 [PMID 34480604]; FGF9 [PMID 34480604]; HGF [PMID 34480604]; INHBA [PMID 34480604]; NFE2L2 [PMID 17925401, 22476201, 22684020, 36058301]; NOG [PMID 27188386]; PPARA [PMID 19710929]; S100B; WNT3A [PMID 34480604].
KEAP1 has its state changed by ABCC2 [PMID 20722399, 31348918]; AKR1C3 [PMID 21910479, 25742418]; AKR7A2 [PMID 21910479, 25742418]; ALB [PMID 11961005, 25742418]; ALOX5 [PMID 10698703, 25742418]; AOC3 [PMID 16081681, 25742418]; APP [PMID 12192006, 24276282, 25742418]; AS3MT [PMID 18417180, 25194983, 29859237]; ATP7A [PMID 25742418, 29058724]; CAT [PMID 7491977, 9825118, 11297530, 11641398, 18930813, 19231354 and 7 more]; CSF2 [PMID 25742418, 37871686]; CYP1A1 [PMID 25061110, 25742418]; CYP1A2 [PMID 25061110, 25742418]; CYP2C9 [PMID 25061110, 25742418]; CYP2D6 [PMID 25061110, 25742418]; CYP2E1 [PMID 25061110, 25742418]; CYP3A4 [PMID 25061110, 25742418]; CYP4A11 [PMID 25061110, 25742418]; DCXR [PMID 25742418, 28595002]; GPX1 [PMID 8824885, 25742418]; GSTO1 [PMID 12928150, 16930657, 18417180]; HTN3 [PMID 18975018, 25742418]; IAPP [PMID 23793354, 25742418]; IFNG [PMID 24518246, 25742418]; IGF1 [PMID 22843358, 25742418].
KEAP1 has its state changed by IL13 [PMID 24518246, 25742418]; IL1B [PMID 10802230, 25742418]; INS [PMID 22031853, 25742418]; MAP1LC3B [PMID 38000454]; NQO1 [PMID 9343371, 15044633, 25742418]; POR [PMID 20561902, 21215309, 25061110, 25742418, 27558805, 29058724]; PRDX1 [PMID 25742418]; PRKCD [PMID 25523949, 25742418]; PRNP [PMID 17112476, 25742418]; SIRT6 [PMID 25742418, 36356655]; SLC22A6 [PMID 11909699, 12388633]; SLC22A9 [PMID 11909699, 12388633]; SLC45A4 [PMID 25742418, 29058724]; SLCO1B1 [PMID 20722399, 23564645]; SLCO1B3 [PMID 17369605, 20722399, 25456266, 26134461]; SNCA [PMID 25742418]; SOD1 [PMID 8824885, 25742418]; SOD2 [PMID 10464329, 11297530, 12538496, 16162655, 16910777, 18930813 and 5 more]; SQSTM1 [PMID 9887101, 15282312, 15367669, 15572695, 15601839, 15983046 and 10 more]; TNF [PMID 7534305, 9374527, 10802230, 12723939, 19608869, 20978231 and 1 more]; VEGFA [PMID 25742418, 31162603].
KEAP1 is affected by (-)-epigallocatechin 3-gallate [PMID 29572906, 35218280]; (R,R,R)-alpha-tocopherol [PMID 36058301]; 1-chloro-2,4-dinitrobenzene [PMID 19033392, 25742418]; 2,4-di-tert-butylphenol [PMID 36682590]; 2-tert-butylhydroquinone [PMID 18417180, 19033392, 30261176, 31726083]; 3,3',4,4',5-pentachlorobiphenyl [PMID 24709675]; 3-methyladenine [PMID 29781141]; 4,4'-sulfonyldiphenol [PMID 31601247]; 5-aza-2'-deoxycytidine [PMID 18555005, 20124447, 26409248]; 7,8-dihydroxycoumarin [PMID 30738023]; Altertoxin II [PMID 27178040]; Arsenic [PMID 14567983, 29247444]; Arsenic Trioxide [PMID 15894607, 19417148, 22684020, 29223816]; Bardoxolone methyl [PMID 27358234, 35724838]; Brusatol [PMID 32682831]; CCCP [PMID 30715550]; CGP 52608 [PMID 28238834]; CHIR 99021 [PMID 34480604]; Copper [PMID 30911355]; Dendrobine [PMID 36058301]; Glucose [PMID 37586544]; Glyphosate [PMID 36625791]; L-ascorbic acid [PMID 28285367, 31610155, 34480604]; L-ascorbic acid 2-phosphate [PMID 34480604]; N-acetyl-L-cysteine [PMID 11909699, 19033392].
KEAP1 is affected by N-methylnicotinate [PMID 29959986]; Resveratrol [PMID 16948474, 21289251, 29781141]; Rosiglitazone [PMID 25596134]; Rosmarinic Acid [PMID 31610155]; SCH772984 [PMID 35123989]; Selenium [PMID 19244175]; T-2 toxin [PMID 35842139]; Tanshinone I [PMID 32097614]; Thioctic Acid [PMID 19033392]; Triptolide [PMID 30682494, 36990132]; Vitamin D metabolite [PMID 30698894]; XAV939 [PMID 34480604]; [6]-Shogaol [PMID 25148906]; all-trans-retinoic acid [PMID 15894607]; andrographolide [PMID 29355602, 35724838]; anthra[1,9-cd]pyrazol-6(2H)-one [PMID 35123989]; aristolochic acid A [PMID 33212167]; arotinoid acid [PMID 34480604]; arsenite(3-) [PMID 22476201, 29572906]; artenimol; atrazine [PMID 22378314, 30360616, 34624533, 36216167]; bafilomycin A1 [PMID 35123989]; belinostat [PMID 19606018]; benzene [PMID 33064461]; benzene-1,2,4-triol [PMID 17572062].
KEAP1 is affected by benzo[a]pyrene [PMID 20106945, 20498004, 21256954, 21569818, 21632981, 22228805 and 4 more]; benzo[a]pyrene diol epoxide I [PMID 19150397]; bisphenol A [PMID 33376534]; cadmium dichloride [PMID 35122928]; chelator [PMID 30911355]; chloroacetaldehyde [PMID 25596134]; cidofovir anhydrous [PMID 25596134]; cinnamaldehyde [PMID 19033392]; cisplatin [PMID 25596134, 27392435, 27594783]; clodronic acid [PMID 25596134]; copper(II) oxide [PMID 32285662]; cortisol [PMID 34480604]; curcumin [PMID 21256849, 23710286, 31521693]; cyclosporin A [PMID 25596134]; decabromodiphenyl ether [PMID 33675858, 34571075, 35266255]; deguelin [PMID 33512557]; diallyl trisulfide [PMID 24489685]; diethyl maleate [PMID 27358234, 33545341, 34480604]; dioxygen [PMID 25596134, 26270818, 29864481, 34023435]; divanadium pentaoxide [PMID 17459161]; docosahexaenoic acid [PMID 25742418]; dorsomorphin [PMID 27188386]; doxorubicin [PMID 29803840]; fumonisin B1 [PMID 33496827, 35697133]; gefitinib [PMID 27639429].
KEAP1 is affected by hesperetin; homocysteine [PMID 22964297]; hydrogen peroxide [PMID 23410634, 25742418, 28285367, 30104959, 31521693, 31705858 and 2 more]; hydroquinone [PMID 23290930, 36646296]; ifosfamide [PMID 25596134]; indometacin [PMID 11909699]; iron(III) citrate [PMID 29959986]; lead(0) [PMID 31610155]; liproxstatin-1 [PMID 37507096]; luteolin [PMID 33675858]; menadione [PMID 23410634]; mercury dibromide [PMID 26272509, 27188386]; methylarsonous acid [PMID 18417180]; microcystin-LR; monascin [PMID 23331247]; nickel atom [PMID 19033392]; ochratoxin A [PMID 32905824]; ozone [PMID 26270818, 29864481]; p-chloromercuribenzoic acid [PMID 26272509, 27188386]; paracetamol [PMID 21420995, 25881548, 33387578]; paraquat [PMID 37507096]; phenylmercury acetate [PMID 26272509, 27188386]; pirinixic acid [PMID 19710929]; polychlorobiphenyl [PMID 24361488]; polyphenol [PMID 21289251].
KEAP1 is affected by porphyrins [PMID 31385236]; quercetin [PMID 17462537, 27050144]; quercitrin [PMID 25193878]; reactive oxygen species [PMID 15282312, 15367669, 25800948, 32284348]; silibinin [PMID 23331247]; silicon dioxide [PMID 32097614]; sirolimus [PMID 29781141]; sodium arsenite [PMID 18417180, 23589329, 26409248, 28229933]; solanesol [PMID 25645596, 37586544]; sulforaphane [PMID 18417180, 19033392, 21391649, 22558124, 23589329, 30261176 and 1 more]; temozolomide [PMID 31758290]; tert-butyl hydroperoxide [PMID 27050144]; tetrachloro-1,4-benzoquinone [PMID 25742418]; thapsigargin [PMID 27358234]; thiophenes [PMID 23906629]; trabectedin [PMID 36396105]; trans-piceid [PMID 31705858]; tricetin [PMID 31176653]; trichostatin A [PMID 28542535]; valproic acid [PMID 21427059, 22083351, 25979313, 29154799].
KEAP1 is in a complex with CUL3 [PMID 14681455, 15601839, 15983046, 24959344, 29249570, 35580799]; NFE2L2 [PMID 18387606]; RBX1 [PMID 14681455, 15601839, 15983046, 24959344, 29249570, 35580799]; RORA; SQSTM1.